MNXR185675: reaction in the MetaNetX namespace

Reaction: L-firefly luciferyl-CoA = D-firefly luciferyl-CoA
Mass and charge balanced.
Compounds:
- L-firefly luciferyl-CoA (MNXM745493; chebi:138328), C32H38N9O18P3S3, charge -4, SMILES CC(C)(COP(=O)([O-])OP(=O)([O-])OC[C@H]1O[C@@H](N2C=NC3=C2N=CN=C3N)[C@H](O)[C@@H]1OP(=O)([O-])[O-])[C@@H](O)C(=O)NCCC(=O)NCCSC(=O)[C@@H]1CSC(C2=NC3=C(C=C(O)C=C3)S2)=N1
- D-firefly luciferyl-CoA (MNXM818571; metacycM:CPD-20211), C32H38N9O18P3S3, charge -4, SMILES CC(C)(COP(=O)([O-])OP(=O)([O-])OC[C@H]1O[C@@H](N2C=NC3=C2N=CN=C3N)[C@H](O)[C@@H]1OP(=O)([O-])[O-])[C@@H](O)C(=O)NCCC(=O)NCCSC(=O)[C@H]1CSC(C2=NC3=CC=C(O)C=C3S2)=N1
EC numbers: 5.1.99.M3

The same reaction in each source database:
- MetaCyc RXN-18850: D-firefly luciferyl-CoA <=> L-firefly luciferyl-CoA
- ModelSEED rxn44346: D-firefly luciferyl-CoA = L-firefly luciferyl-CoA
